MNXR195906: R05873

Reaction: 4,21-Dehydrogeissoschizine (MNXM1368749) = H(+) (MNXM1) + 19-epi-Cathenamine (MNXM6653)
Mass and charge balanced.
Compounds:
- 4,21-Dehydrogeissoschizine (MNXM1368749; seedM:cpd02308), C21H23N2O3, charge 1, SMILES C/C=C1/C=[N+]2CCC3=C(NC4=CC=CC=C43)[C@@H]2C[C@@H]1C(C=O)C(=O)OC
- H(+) (MNXM1; mnx:PROTON), H, charge 1, SMILES [H+]
- 19-epi-Cathenamine (MNXM6653; chebi:802), C21H22N2O3, charge 0, SMILES COC(=O)C1=CO[C@H](C)C2=CN3CCC4=C(NC5=CC=CC=C54)[C@@H]3C[C@H]12

The same reaction in each source database:
- ModelSEED rxn04104 (R05873): 4,21-Dehydrogeissoschizine = H+ + 19-epi-Cathenamine
